Caption: Lipidomic and metabolomic evidence of mitochondrial reprogramming after induction of differentiation. (A-E) Each sub-plot shows representative metabolites from specific pathways while the arrows show known directionality of metabolic flux between interconnected pathways. Glycolysis (A), pentose phosphate pathway (B), lipid β-oxidation (C, D), lipid biogenesis (E, F), and TCA cycle (G) show characteristic changes upon induction of differentiation. Bar plots show the level of various metabolites in NPCs at different time points after induction of differentiation as normalised values to the level of these metabolites at T0. The last column in each plot (Dyn/2) shows the level of these metabolites in dynarrestin-treated NPCs after 2 h of differentiation relative to the level of the metabolites after 2 h of differentiation in control cells. Scatter plots show the level of various lipids in NPCs after induction of differentiation with an experimental set-up equivalent to that described for the metabolites. n = 3 biological replicates. (H) Electron photomicrographs (top) show expansion of smooth endoplasmic reticulum (right, pseudo-coloured red) in differentiating NPCs. Scale bars from left to right 1 μm, 0.2 μm, 0.5 μm. Bottom left inset is a summary of metabolic reprogramming of NPCs during differentiation with the metabolic flux from the upper glycolysis pathway being shunted to lipogenesis
Paper: Cryptic DNA sequences encode a temperature sensor to regulate mitochondrial suicide during neuronal differentiation. Filip Vujovic, et al. Cell Commun Signal. 2026;24(NA). PMC13281627, F2
Pathway figure: Lipidomic and metabolomic evidence of mitochondrial reprogramming after induction of differentiation
